triacylglycerol degradation (MetaCyc pathway; reactions matched in BKMS-react)

1. triacyl-sn-glycerol + H2O = 1,2-diacyl-sn-glycerol + fatty acid + H+
   enzyme: triacylglycerol lipase (EC 3.1.1.3) [Homo sapiens CEL, DDHD2, DAGLB, LIPC, LIPF, LIPG, LIPN, PNLIP, PNLIPRP2, PNLIPRP3, PLB1, PNPLA2; Mus musculus Cel, Ddhd2, Daglb, Lipc, Lipf, Lipg, Lipn, Pnlip, Pnliprp2, Plb1, Pnpla2, Pnpla3; Saccharomyces cerevisiae S288C ATG15, AYR1, LDH1, LIH1, TGL2, TGL3, TGL4, TGL5, YPR147C; Arabidopsis thaliana LIP1, LIP2, SDP1L, SDP1; Bacillus subtilis subsp. subtilis str. 168 estA, estB]; lipoprotein lipase (EC 3.1.1.34) [Homo sapiens LPL; Mus musculus Lpl]
   note: natural substrates, generic
   ids: MetaCyc TRIACYLGLYCEROL-LIPASE-RXN
2. 1,2-Diacyl-sn-glycerol + H2O <=> 2-Acylglycerol + Fatty acid
   enzyme: sn-1-specific diacylglycerol lipase (EC 3.1.1.116) [Homo sapiens ABHD11, DAGLA, DAGLB; Mus musculus Abhd11, Dagla, Daglb]; triacylglycerol lipase (EC 3.1.1.3) [Homo sapiens CEL, DDHD2, DAGLB, LIPC, LIPF, LIPG, LIPN, PNLIP, PNLIPRP2, PNLIPRP3, PLB1, PNPLA2; Mus musculus Cel, Ddhd2, Daglb, Lipc, Lipf, Lipg, Lipn, Pnlip, Pnliprp2, Plb1, Pnpla2, Pnpla3; Saccharomyces cerevisiae S288C ATG15, AYR1, LDH1, LIH1, TGL2, TGL3, TGL4, TGL5, YPR147C; Arabidopsis thaliana LIP1, LIP2, SDP1L, SDP1; Bacillus subtilis subsp. subtilis str. 168 estA, estB]; lipoprotein lipase (EC 3.1.1.34) [Homo sapiens LPL; Mus musculus Lpl]; hormone-sensitive lipase (EC 3.1.1.79) [Homo sapiens AADAC, ABHD2, LIPE; Mus musculus Aadac, Abhd2, Lipe]
   note: see R02687 (1-acyl type reaction); natural substrates, generic
   ids: KEGG R02688; MetaCyc RXN-1602; BRENDA BR53242
3. 2-Acylglycerol + H2O <=> Glycerol + Fatty acid
   enzyme: acylglycerol lipase (EC 3.1.1.23) [Homo sapiens ABHD12, ABHD2, ABHD6, ABHD16A, LIPE, MGLL; Mus musculus Abhd12, Abhd2, Abhd6, Abhd16a, Lipe, Mgll; Saccharomyces cerevisiae S288C MGL2, YJU3]; hormone-sensitive lipase (EC 3.1.1.79) [Homo sapiens AADAC, ABHD2, LIPE; Mus musculus Aadac, Abhd2, Lipe]
   note: see R01351 (1-acyl type reaction); natural substrates, generic
   ids: KEGG R01352; MetaCyc RXN-7952
Gene names in square brackets are Swiss-Prot proteins with that EC number.